Candidate Homo sapiens genes, from OCR of the figure and alias matching: RARA, WRN, RELA
Candidate Mus musculus genes, from OCR of the figure and alias matching: Rara, te, Wrn, Rela

Caption: Functional interactions between genes under positive selection in the SIRT signaling pathway (ingenuity pathway analysis, IPA). Genes with functionally relevant amino-acid substitutions (PROVEAN score ≤ −2.5) coloured in yellow. Possible downstream damaging effects of these genes were visualized using the molecule activity predictor (MAP) tool in IPA (see prediction legend). These highlight changes to gluconeogenesis and fatty acid oxidation.
Paper: Comparative genomics of cetartiodactyla: energy metabolism underpins the transition to an aquatic lifestyle. Davina Derous, et al. Conserv Physiol. 2021;9(1):coaa136. PMC7816800, F5
Pathway figure: Functional interactions between genes under positive selection in the SIRT signaling pathway (ingenuity pathway analysis, IPA)
